Organism: Shewanella pealeana (strain ATCC 700345 / ANG-SQ1)

Sub-pathway: 5-amino-1-(5-phospho-D-ribosyl)imidazole from N(2)-formyl-N(1)-(5-phospho-D-ribosyl)glycinamide
Step 2 of 2: Phosphoribosylformylglycinamidine cyclo-ligase, gene purM (Spea_2577), UniProt A8H5R0, EC 6.3.3.1
  2-formamido-N(1)-(5-O-phospho-beta-D-ribosyl)acetamidine + ATP = 5-amino-1-(5-phospho-beta-D-ribosyl)imidazole + ADP + phosphate + H(+) [RHEA:23032]
  Location: Cytoplasm
  Evidence for the pathway: by sequence model

Sub-pathway: 5-amino-1-(5-phospho-D-ribosyl)imidazole-4-carboxamide from 5-amino-1-(5-phospho-D-ribosyl)imidazole-4-carboxylate
Step 1 of 2: Phosphoribosylaminoimidazole-succinocarboxamide synthase, gene purC (Spea_2464), UniProt A8H5E7, EC 6.3.2.6
  5-amino-1-(5-phospho-D-ribosyl)imidazole-4-carboxylate + L-aspartate + ATP = (2S)-2-[5-amino-1-(5-phospho-beta-D-ribosyl)imidazole-4-carboxamido]succinate + ADP + phosphate + 2 H(+) [RHEA:22628]
  Evidence for the pathway: by sequence model

Sub-pathway: 5-formamido-1-(5-phospho-D-ribosyl)imidazole-4-carboxamide from 5-amino-1-(5-phospho-D-ribosyl)imidazole-4-carboxamide (10-formyl THF route)
Step 1 of 1: Bifunctional purine biosynthesis protein PurH, gene purH (Spea_0432), UniProt A8GZM3, EC 2.1.2.3, 3.5.4.10
  (6R)-10-formyltetrahydrofolate + 5-amino-1-(5-phospho-beta-D-ribosyl)imidazole-4-carboxamide = 5-formamido-1-(5-phospho-D-ribosyl)imidazole-4-carboxamide + (6S)-5,6,7,8-tetrahydrofolate [RHEA:22192]
  IMP + H2O = 5-formamido-1-(5-phospho-D-ribosyl)imidazole-4-carboxamide [RHEA:18445]
  Evidence for the pathway: by sequence model

Sub-pathway: IMP from 5-formamido-1-(5-phospho-D-ribosyl)imidazole-4-carboxamide
Step 1 of 1: Bifunctional purine biosynthesis protein PurH, gene purH (Spea_0432), UniProt A8GZM3, EC 2.1.2.3, 3.5.4.10
  (6R)-10-formyltetrahydrofolate + 5-amino-1-(5-phospho-beta-D-ribosyl)imidazole-4-carboxamide = 5-formamido-1-(5-phospho-D-ribosyl)imidazole-4-carboxamide + (6S)-5,6,7,8-tetrahydrofolate [RHEA:22192]
  IMP + H2O = 5-formamido-1-(5-phospho-D-ribosyl)imidazole-4-carboxamide [RHEA:18445]
  Evidence for the pathway: by sequence model

Pathway: IMP biosynthesis via de novo pathway (purine metabolism) in Shewanella pealeana (strain ATCC 700345 / ANG-SQ1).
